thra.L role in tail resorption during metamorphosis in Xenopus
GO-CAM causal activity model. Organism: Xenopus laevis.
want to check evidence code based on experiments used.
Gene products: thra.L

Activities in causal order:
1. activity of thra.L [mutant phenotype: PMID 12761852]
   is causally upstream of or within step 2 (programmed cell death) [mutant phenotype: PMID 12761852]
2. programmed cell death
   part of: muscle cell apoptotic process (occurs in tail somite) [PMID 12761852]; metamorphosis [PMID 12761852]